# PdxR2 regulon

Organism: Rhodobacter sphaeroides 2.4.1
Source: RegPrecise 3
Regulator type: Transcription factor
Size: 2 genes in 1 operons
Method: comparative genomics reconstruction; positions are relative to the first gene's start codon

Regulated operons:
- PF03473-pdxK. Sites: ACCGGCCTA-(14)-ACTGGCACT-(6)-CAGGCCAGT at -385 (score 14.2); TCCGGCCAC-(14)-TCGAGCACT-(6)-TGGGCCAGA at -165 (score 8.7). Genes: PF03473 (RSP_1921): Molybdenum cofactor sulfurase, C-terminal; pdxK (RSP_1920): Pyridoxal kinase (EC 2.7.1.35).

Biological process: Pyridoxine biosynthesis
Regulator family: GntR/MocR
Regulator locus tag: RSP_1922
Regulog: PdxR2 - Rhodobacterales
